EC 2.7.1.40: pyruvate kinase (BRENDA) (part 5 of 17)
Reaction: ATP + pyruvate = ADP + phosphoenolpyruvate
Variants in Homo sapiens: S437Y (site-directed mutagenesis of isozyme PKM2, the mutant shows no binding of and activation by fructose 1,6-bisphosphate) [Chaneton 2012]; H391Y (naturally occuring mutation from a BS patient, mutation at intersubunit contact domain of the enzyme, the mutant shows 20% reduced activity compared to the wild-type enzyme, lost cooperativity and activation by fructose 1,6-bisphosphate, increased alpha-helical content, and 6fold increased PEP affinity) [Gupta 2010]; K422R (naturally occuring mutation at intersubunit contact domain of the enzyme, the mutant shows 75% reduced activity compared to the wild-type enzyme, 3fold reduced PEP affinity, and increased cooperativity) [Gupta 2010]; Y593F (the mutant cannot be phosphorylated) [Gao 2013]; K270M (inactive) [He 2016]; D499N (site-directed mutagenesis, the structure of the D499N mutant does not provide structural evidence for the previously observed allosteric activation of the D499N variant. The increase in PEP affinity observed for the D499N mutant in the absence of Fru-1,6-BP is due to the disruption of allosteric coupling across the C-C interface, crystal structure determination and analysis) [McFarlane 2019]; S531E (site-directed mutagenesis, in the S531E variant glutamate binds in place of the 6'-phosphate of fructose-1,6-bisphosphate in the allosteric site, leading to partial allosteric activation, crystal structure determination and analysis) [McFarlane 2019]; S531G (construction of mutant DELTA529/S531G, the mutant is not activated by Fru-1,6-BP, crystal structure determination and analysis) [McFarlane 2019]; W527H (site-directed mutagenesis, the increase in PEP affinity observed for the W527H mutant in the absence of Fru-1,6-BP is due to the disruption of allosteric coupling across the C-C interface, crystal structure determination and analysis) [McFarlane 2019]; G415R (site-directed mutagenesis, the mutant binds fructose 1,6-bisphosphate, but is not activated by it, unlike the wild-type PKM2. But the mutant is activated by succinyl-5-aminoimidazole-4-carboxamide-1-ribose 5'-phosphate (SAICAR)) [Yan 2016]; K367M (site-directed mutagenesis, the mutant lacks pyruvate kinase activity) [Matsuda 2016]; PKM2 knockout, retroviral production is used to generate HeLa S3 cells stably expressing shRNAs specific for PKM2 or AhR, and stable clones are selected with puromycin [Matsuda 2016]
Subunits in Homo sapiens: tetramer [Staal 1975, Ye 2012, Yan 2016]; tetramer (4 * 60000, L-type isozyme, SDS-PAGE) [Kahn 1982]; tetramer (2 * 60000 + 2 * 57000-58000, most important of the "aged" isozymes, PKR2, SDS-PAGE, derived from erythroblast homotetramer by partial proteolysis and transformation into various active heterotetrameric forms with two partially proteolyzed subunits) [Kahn 1982]; tetramer (4 * 62000, SDS-PAGE) [Wang 2001]; dimer (predominant enzyme form) [Stetak 2007]; tetramer (associated within the glycolytic enzyme complex) [Stetak 2007]; dimer (inactive form) [Kumar 2007]; tetramer (active form) [Kumar 2007]; homotetramer (x-ray crystallography) [Pendergrass 2006]; tetramer (x-ray crystallography) [Oria-Hernandez 2005]; the hepatitis C virus RNA-dependent RNA polymerase interacts with M2-type pyruvate kinase, but not with L-type pyruvate kinase [Wu 2008]; M2-type enzyme directly interacts with promyelocytic leukemia tumor suppressor protein [Shimada 2008]; M2 pyruvate kinase is a substrate of delta protein kinase C. delta Protein kinase C activation in vitro or in cells does not appear to alter the enzyme activity or polymerization of M2 pyruvate kinase [Siwko 2007]; dimer [Johnson 2009]; homotetramer [Akhtar 2009]; dimer (nearly inactive dimeric form) [Mazurek 2012]; in tumors, the dimeric form of M2-PK is predominant due to direct interaction with different oncoproteins and components of the protein kinase cascade, such as HPV-16 E7, the tyrosine kinases pp60v-src, BCR-ABL, ETV6-NTRK3, FGFR-1, FLT3 and JAK-2, the serine/threonine kinase A-Raf, cytoplasmic promyelocytic leukemia tumor suppressor protein as well as phosphotyrosine peptides [Mazurek 2012]; tetramer (highly active tetrameric form) [Mazurek 2012]; the dimeric isozyme PKM2 is inactive [Gupta 2010]; tetramer (binding of fructose 1,6-bisphosphate tetramerizes the enzyme, whereas its release causes dissociation to dimer) [Gupta 2010]; x * 60000, SDS-PAGE [Gao 2013]; dimer (dimeric PKM2 is regarded as an inactive form of tetrameric pyruvate kinase, but the enzymatic activity of the PKM2 dimer is determined in presence of metabolite SAICAR) [Yan 2016]; although found to exist in different oligomeric forms in cells, like other pyruvate kinases, PKM2 is considered to have maximal pyruvate kinase activity as a tetramer. Prevalence of dimeric PKM2 in cancer [Yan 2016]; x * 58000, recombinant detagged enzyme, SDS-PAGE [Kumar 2020]
Molecular weight in Homo sapiens: 195000-205000 Da (gel filtration) [Staal 1975]; 225500 Da (sedimentation equilibrium method) [Staal 1975]; structure of liver and erythrocyte L-type kinases seems to be identical with an additional fragment present in erythrocytic enzyme [Kahn 1982]; 60000 Da (4 * 60000, L-type isozyme, SDS-PAGE) [Kahn 1982]; 60000 Da (2 * 60000 + 2 * 57000-58000, most important of the "aged" isozymes, PKR2, SDS-PAGE, derived from erythroblast homotetramer by partial proteolysis and transformation into various active heterotetrameric forms with two partially proteolyzed subunits) [Kahn 1982]; 62000 Da (4 * 62000, SDS-PAGE) [Wang 2001]; 240000 Da (gel filtration) [Wang 2001]; molecular weight fractions I and II are 135000 Da and 260000 Da in normal breast tissue and 72000 Da and 250000 Da in tumor breast tissue [Yilmaz 2003]; 57900 Da (calculated from amino acid sequence) [Kim 2008]; 58000 Da (most of the protein recognized by the anti-M2-PK antibodies runs at 58000 Da, SDS-PAGE) [Spoden 2009b]; 80000 Da (M2-PK-SUMO-1 conjugate, SDS-PAGE) [Spoden 2009b]; 58000 Da (SDS-PAGE) [Christofk 2008a]; 60000 Da (x * 60000, SDS-PAGE) [Gao 2013]; 60000 Da (recombinant enzyme, gel filtration) [Kumar 2020]
pH optimum in Homo sapiens: 7.4 [Akhtar 2009]; 7.5 (assay at) [Alontaga 2011, Diaz-Jullien 2011, Chen 2012, Ning 2017, Ning 2018, Kumar 2020]; 7 (mutants H391Y and K422R) [Gupta 2010]; 7.4 (wild-type enzyme) [Gupta 2010]; 7.6 (assay at) [Yan 2016, Verma 2019]; 7.4 (assay at) [Murakami 2017]; 7.3 (assay at) [Matsuda 2016]
Temperature optimum in Homo sapiens: 25 °C (assay at) [Staal 1975, Chen 2012]; 30 °C (assay at) [Kahn 1982, Alontaga 2011]; 37 °C (assay at) [Kahn 1982, Yan 2016, Murakami 2017, Ning 2017, Ning 2018, Kumar 2020, Matsuda 2016]; 23 °C (assay at) [Verma 2019]
pI in Homo sapiens: 5.85-6.69 (multiple active forms) [Staal 1975]; 8 (calculated from amino acid sequence) [Kim 2008]
Thermal stability in Homo sapiens: 4 °C (the wild type enzyme and mutant enzyme K422R shows complete loss of activity after 15 min at 4°C, the mutant enzyme H391Y shows 36% loss of activity after 15 min at 4°C) [Akhtar 2009]; 37 °C (the wild type enzyme shows 56% loss of activity after 3 h at 37°C, the mutant enzyme K422R shows 80% loss of activity after 3 h at 37°C, the mutant enzyme H391Y shows 1% loss of activity after 3 h at 37°C) [Akhtar 2009]; 60 °C (the wild type enzyme and mutant enzyme K422R show complete loss of activity after 10 min at 60°C, while mutant enzyme H391Y displays only 2% loss of activity after 10 min at 60°C) [Akhtar 2009]
Storage in Homo sapiens: -70°C, enzyme precipitate in ammonium sulfate solution, several years [Kahn 1982]
Crystal structure in Homo sapiens: the X-ray structure of human hPKM2 complexed with Mg2+, K+, the inhibitor oxalate, and the allosteric activator D-fructose 1,6-bisphosphate determined to a resolution of 2.82 A. (His)6-tagged hPKM2 complex, hanging drop vapor diffusion [Dombrauckas 2005]; purified enzyme mutant S12D as S12D-L-PYK-Fru-1,6-bisphosphate-Mn-Na-citrate complex, vapor diffusion hanging drop method, PYK S12D at 4 mg/ml in 10 mM MES, pH 6.8, 5 mM MgCl2, 10 mM KCl, and 2 mM DTT, 52 mM Na-ATP, and 1.3 mM Na-Fru-1,6-BP, mixing with well solution in varied ratios of 2:2, 4:2, 2:4, and 4:4, the well solution contains 50 mM sodium citrate, pH 4.9, 26 mM MnCl2, and 3-5% PEG 6000, X-ray diffraction structure determination and analysis at 1.8-1.95 A resolution, molecular replacement and modeling [Holyoak 2013]; purified recombinant N-terminally His6-tagged mutant enzymes, hanging drop vapour diffusion method, mixing of 0.0015 ml of 2.0-6.0 mg/ml protein in 50 mM MES, pH 6.8, 100 mM KCl, 10% glycerol, and 2 mM DTT, with 0.0015 ml of reservoir solution containing 200 mM ammonium citrate dibasic, and 20% PEG 3350 for mutant D499N, or 325 mM ammonium citrate dibasic, and 16% PEG 3350 for mutant W527H, or 200 mM ammonium citrate, pH 6.0, and 24% PEG 3350 for mutant DELTA529/S531G, or 200 mM ammonium citrate, pH 5.6, and 16% PEG 3350 for mutant S531E, and equilibration against 1 ml of reservoir solution, at 25°C, X-ray diffraction structrue determination and analysis at 2.15-2.42 A resolution, molecular replacement using the A and C domains of chain A of the S12D variant of hLPYK (PDB ID 4ip7) as a rigid-body model, modeling [McFarlane 2019]; purified recombinant PHD3/PKM2 complex, hanging drop vapor diffusion method, mixing of 5 mg/ml protein in 20 mM MES, pH 6.0, 75 mM NaCl, and 1 mM DTT, in a 1:1 ration with reservoir solution, 18°C, two weeks, X-ray diffraction structure determination and analysis at 3.0 A resolution, molecular replacement method and modeling [Kumar 2020]
Cloning in Homo sapiens: expression in COS-7 cells [Stetak 2007]; expressed in mouse erythroleukemia cells [Meza 2007]; expressed in Escherichia coli [Oria-Hernandez 2005, Vander Heiden 2010]; expression in Friend erythroleukemic cell line SLC-3 [Aisaki 2007]; expressed in Escherichia coli FF50 cells [Fenton 2009a]; expressed in Escherichia coli BL21(DE3) cells [Akhtar 2009]; expressed in hematopoietic stem cells from pklr deficient mice, using a retroviral vector system [Meza 2009]; expression of wild-type and mutant H476L in the FF50 strain of Escherichia coli [Alontaga 2011]; expression of His6-tagged isozymes in Escherichia coli [Chen 2012]; gene pyk, recombinant expression of wild-type and mutant codon-optimized genes as N-terminally His6-tagged enzymes in Escherichia coli strain BL21 Star (DE3) [McFarlane 2019]; recombinant expression of His-tagged enzyme in Escherichia coli strain BL21 [Ning 2017]; recombinant expression of His-tagged PKM2 in Escherichia coli strain BL21 [Ning 2018]; gene PKM2, recombinant expression of His-tagged enzyme in Escherichia coli strain BL21(DE3)pLys [Kumar 2020]; gene PKM2, PKM2 overexpression in Hep-G2 cells, real-time RT-PCR enzyme expression analysis, recombinant overexpression of wild-type PKM2 and PKM2 K367M mutant in PKM2-knockdown HeLa S3 cells [Matsuda 2016]; recombinant expression of His-tagged enzyme in Escherichia coli strain BL21(DE3) Rosetta [Verma 2019]
Purification in Homo sapiens: DEAE column chromatography and carboxymethyl-Sepharose column chromatography [Oria-Hernandez 2005]; ammonium sulfate precipitation, DEAE-cellulose column chromatography and Superdex S-200 gel filtration [Fenton 2009a]; Ni-agarose bead chromatography [Vander Heiden 2010]; Ni-NTA column chromatography and DEAE-Sepharose column chromatography [Akhtar 2009]; recombinant wild-type and mutant H476L from the FF50 strain of Escherichia coli by ammonium sulfate fractionation and anion exchange chromatography [Alontaga 2011]; native enzyme from cytosol by ammonium sulfate fractionation and prothymosin alpha affinity and ion exchange chromatography, and chromatography on a phosphocellulose resin [Diaz-Jullien 2011]; recombinant His6-tagged isozymes from Escherichia coli by nickel affinity chromatgraphy [Chen 2012]; recombinant N-terminally His6-tagged wild-type and mutant enzymes from Escherichia coli strain BL21 Star (DE3) by nickel affinity chromatography and gel filtration [McFarlane 2019]; recombinant His-tagged enzyme from Escherichia coli strain BL21 [Ning 2017]; recombinant His-tagged PKM2 from Escherichia coli strain BL21 by nickel affinity chromatography [Ning 2018]; recombinant His6-tagged enzyme from Escherichia coli strain BL21(DE3)pLys by nickel affinity chromatography, the His6-tag is cleaved off by PreScission protease followed by a second step of nickel affinity chromatography, ultrafiltration, and gel filtration [Kumar 2020]; recombinant His-tagged enzyme from Escherichia coli strain BL21(DE3) Rosetta by nickel affinity chromatography, dialysis, and gel filtration [Verma 2019]
Renaturation in Homo sapiens: in hemolysate exposed to t-butyl hydroperoxide, pyruvate kinase activity decreases along with depletion of gluathione. The addition of glutathione, but not glucose, before exposure completely prevents the inactivation of pyruvate kinase, partial reactivation of inactivated pyruvate kinase is observed by post-addition of both glutathione and glutaredoxin [Ogasawara 2008]
Application in Homo sapiens: medicine (mutation R510Q causes nonspherocytic hemolytic anemia) [Wang 2001]; diagnostics (its presence in human plasma is currently being used as a molecular marker for the diagnosis of various cancers) [Dombrauckas 2005]; medicine (target for cancer therapy) [Stetak 2007]; medicine (type 1 diabetic patients with nephropathy show increases in the gene expression of hexokinase, phosphoglucomutase, phosphofructokinase, aldolase and triosephosphate isomerase and alterations in protein levels of pyruvate kinase, triosephosphate isomerase, and enolase. Pyruvate kinase activity in fibroblasts from type 1 diabetic patients with nephropathy is lower than in type 1 diabetic patients without nephropathy and in controls) [Iori 2008]; medicine (determination of the performance characteristics of the tumour M2 pyruvate kinase test with respect to colorectal adenomas in the target population. Median tumour M2 pyruvate kinase level in the whole study population was 1.3 U/ml. At a cutoff of 4 U/ml. sensitivity is 22% and 23% for detection of advanced and other adenomas, respectively, whereas specificity is 82%. In conclusion, the tumour M2 pyruvate kinase test has only very limited potential to distinguish between people bearing precursors to colorectal cancer and people with no finding at colonoscopy) [Haug 2008]; medicine (specific downregulation of M2-type pyruvate kinase by shRNA inhibits the replication of hepatitis C virus in hepatitis C virus replicon 9B cells) [Wu 2008]; medicine (overexpression of promyelocytic leukemia tumor suppressor protein mutant PML-2KA in the cytoplasm suppresses M2-type pyruvate kinase activity and the accumulation of lactate. PML-2KA suppresses the activity of the high-affinity terameric form of M2-type pyruvate kinase, but not of the low-affinity dimeric form) [Shimada 2008]; medicine (faecal tumour M2-PK is a highly sensitive marker for colorectal cancer and larger polyps) [Koss 2008]; medicine (faecal M2-PK is a sensitive, noninvasive marker of ileal pouch inflammation (pouchitis)) [Johnson 2009]; medicine (tumor pyruvate kinase isoenzyme M2 is not of diagnostic relevance as a marker for oral cancer) [Ervens 2008]; medicine (PK-M2 is a predictive marker of response in patients with oxaliplatin-treated colorectal cancer) [Martinez-Balibrea 2009]; diagnostics (M2-PK in stool is a screening marker for colorectal cancer. M2-PK in plasma is a marker for follow-up studies during tumor therapy) [Mazurek 2012]; drug development (M2-PK is a potential target for tumor therapy, detailed overview) [Mazurek 2012]
Application in Homo sapiens: drug development (cancer cells rely heavily on PKM2 for anabolic and energy requirements, and specific targeting of PKM2 therefore has potential as strategy for cancer therapy) [Ning 2017]; drug development (human pyruvate kinase muscle isoform 2 is considered an attractive therapeutic target for modulating tumor metabolism. Structure-function analyses of amino acid-mediated PKM2 regulation revealing the chemical requirements in the development of mechanism-based small-molecule modulators targeting the amino acid-binding pocket of PKM2 and provide broader insights into the regulatory mechanisms of complex allosteric enzyme) [Nandi 2020]; medicine (human pyruvate kinase muscle isoform 2 is considered an attractive therapeutic target for modulating tumor metabolism) [Nandi 2020]
Names used in Homo sapiens: hPKM2 (pyruvate kinase isoenzyme M2) [Dombrauckas 2005]; M2 type phosphoenolpyruvate kinase [Stetak 2007]; PKM2 (less active isoenzyme) [Stetak 2007]; M2-PK [Kumar 2007, Aloysius 2009, Johnson 2009, Ervens 2008, Mazurek 2012]; tumour M2-pyruvate kinase [Kumar 2007, Ervens 2008]; erythroid (R-type) pyruvate kinase [Meza 2007]; RPK [Meza 2007, Meza 2009]; PYK [Pendergrass 2006, Fenton 2009a, Fenton 2009b, McFarlane 2019]; phosphoenolpyruvate kinase [Oria-Hernandez 2005, Kedar 2009, Titapiwatanakun 2008]; pyruvate kinase [Dharmarajan 2008]; PKM2 [Shimada 2008, Vander Heiden 2010, Wong 2008, Boxer 2009, Christofk 2008a, Ferguson 2008, Mazurek 2012, Walsh 2011, Yacovan 2012, Chen 2012, Chaneton 2012, Ye 2012, Gupta 2010, Adem 2016, Gao 2013, He 2016, Chen 2015, Yan 2016, Ning 2017, Li 2018, Nandi 2020, Ning 2018, Kumar 2020, Matsuda 2016, Verma 2019]; pyruvate kinase M2 [Vander Heiden 2010, Spoden 2009b, Martinez-Balibrea 2009, Christofk 2008a, Ferguson 2008, Mazurek 2012, Chaneton 2012, Ye 2012, Gupta 2010, Gao 2013, He 2016, Chen 2015, Yan 2016, Ning 2017, Matsuda 2016, Verma 2019]; M2-pyruvate kinase [Aloysius 2009, Johnson 2009]; M2 pyruvate kinase [Koss 2008]; tumour M2-PK [Koss 2008]; pyruvate kinase type M2 [Kim 2008, Wong 2008]; pyruvate kinase M2 (isozyme) [Akhtar 2009]; ATP/pyruvate O'-phosphotransferase [Spoden 2009b]; M1-PK (isozyme) [Spoden 2009b]; M2-PK (isozyme) [Spoden 2009b]; pyruvate kinase isoenzyme M2 [Ervens 2008, Adem 2016]; TuM2-PK [Ervens 2008]; tumor cell specific pyruvate kinase isozyme M2 [Boxer 2009]; PK-M2 [Martinez-Balibrea 2009]; R-type pyruvate kinase [Meza 2009]; PKM1 (splice isoform of pyruvate kinase) [Christofk 2008b]; PKM2 (splice isoform of pyruvate kinase) [Christofk 2008b]; pyruvate kinase M1 (splice isoform of pyruvate kinase) [Christofk 2008b]; pyruvate kinase M2 (splice isoform of pyruvate kinase) [Christofk 2008b]; hL-PYK [Alontaga 2011]; L-PYK [Holyoak 2013]; ProTalphaK [Diaz-Jullien 2011]; PKM1 [Yacovan 2012, Chen 2012, Ye 2012]; PKL [Chen 2012]; PK-R [van Oirschot 2014]; hLPYK [McFarlane 2019]; liver pyruvate kinase [McFarlane 2019]; pyruvate kinase isoform M2 [Yan 2016]; pyruvate kinase M2 isoform [Li 2018, Ning 2018]; hPKM2 [Gehrig 2017]; pyruvate kinase muscle isoform 2 [Nandi 2020]; pyruvate kinase isoforms 2 [Kumar 2020]

References:
[Staal 1975] Staal, G.E.J.; Koster, J.F.; Veeger, C. Human erythrocyte pyruvate kinase (1975), Methods Enzymol., 42C, 182-186.
[Kahn 1982] Kahn, A.; Marie, J. Pyruvate kinases from human erythrocytes and liver (1982), Methods Enzymol., 90, 131-140.
[Wang 2001] Wang, C.; Chiarelli, L.R.; Bianchi, P.; Abraham, D.J.; Galizzi, A.; Mattevi, A.; Zanella, A.; Valentini, G. Human erythrocyte pyruvate kinase: characterization of the recombinant enzyme and a mutant form (R510Q) causing nonspherocytic hemolytic anemia (2001), Blood, 98, 3113-3120.
[Yilmaz 2003] Yilmaz, S.; Ozan, S.; Ozercan, I.H. Comparison of pyruvate kinase variants from breast tumor and normal breast (2003), Arch. Med. Res., 34, 315-324.
[Dombrauckas 2005] Dombrauckas, J.D.; Santarsiero, B.D.; Mesecar, A.D. Structural basis for tumor pyruvate kinase M2 allosteric regulation and catalysis (2005), Biochemistry, 44, 9417-9429.
[Stetak 2007] Stetak, A.; Veress, R.; Ovadi, J.; Csermely, P.; Keri, G.; Ullrich, A. Nuclear translocation of the tumor marker pyruvate kinase M2 induces programmed cell death (2007), Cancer Res., 67, 1602-1608.
[Kumar 2007] Kumar, Y.; Tapuria, N.; Kirmani, N.; Davidson, B.R. Tumour M2-pyruvate kinase: a gastrointestinal cancer marker (2007), Eur. J. Gastroenterol. Hepatol., 19, 265-276.
[Meza 2007] Meza, N.W.; Quintana-Bustamante, O.; Puyet, A.; Rio, P.; Navarro, S.; Diez, A.; Bueren, J.A.; Bautista, J.M.; Segovia, J.C. In vitro and in vivo expression of human erythrocyte pyruvate kinase in erythroid cells: a gene therapy approach (2007), Hum. Gene Ther., 18, 502-514.
[Pendergrass 2006] Pendergrass, D.C.; Williams, R.; Blair, J.B.; Fenton, A.W. Mining for allosteric information: natural mutations and positional sequence conservation in pyruvate kinase (2006), IUBMB Life, 58, 31-38.
[Oria-Hernandez 2005] Oria-Hernandez, J.; Cabrera, N.; Perez-Montfort, R.; Ramirez-Silva, L. Pyruvate kinase revisited: the activating effect of K+ (2005), J. Biol. Chem., 280, 37924-37929.
[Iori 2008] Iori, E.; Millioni, R.; Puricelli, L.; Arrigoni, G.; Lenzini, L.; Trevisan, R.; James, P.; Rossi, G.P.; Pinna, L.A.; Tessari, P. Glycolytic enzyme expression and pyruvate kinase activity in cultured fibroblasts from type 1 diabetic patients with and without nephropathy (2008), Biochim. Biophys. Acta, 1782, 627-633.
[Ogasawara 2008] Ogasawara, Y.; Funakoshi, M.; Ishii, K. Pyruvate kinase is protected by glutathione-dependent redox balance in human red blood cells exposed to reactive oxygen species (2008), Biol. Pharm. Bull., 31, 1875-1881.
[Haug 2008] Haug, U.; Hundt, S.; Brenner, H. Sensitivity and specificity of faecal tumour M2 pyruvate kinase for detection of colorectal adenomas in a large screening study (2008), Br. J. Cancer, 99, 133-135.
[Aisaki 2007] Aisaki, K.; Aizawa, S.; Fujii, H.; Kanno, J.; Kanno, H. Glycolytic inhibition by mutation of pyruvate kinase gene increases oxidative stress and causes apoptosis of a pyruvate kinase deficient cell line (2007), Exp. Hematol., 35, 1190-1200.
[Dharmarajan 2008] Dharmarajan, L.; Case, C.L.; Dunten, P.; Mukhopadhyay, B. Tyr235 of human cytosolic phosphoenolpyruvate carboxykinase influences catalysis through an anion-quadrupole interaction with phosphoenolpyruvate carboxylate (2008), FEBS J., 275, 5810-5819.
[Wu 2008] Wu, X.; Zhou, Y.; Zhang, K.; Liu, Q.; Guo, D. Isoform-specific interaction of pyruvate kinase with hepatitis C virus NS5B (2008), FEBS Lett., 582, 2155-2160.
[Shimada 2008] Shimada, N.; Shinagawa, T.; Ishii, S. Modulation of M2-type pyruvate kinase activity by the cytoplasmic PML tumor suppressor protein (2008), Genes Cells, 13, 245-254.
[Siwko 2007] Siwko, S.; Mochly-Rosen, D. Use of a novel method to find substrates of protein kinase C delta identifies M2 pyruvate kinase (2007), Int. J. Biochem. Cell Biol., 39, 978-987.
[Fenton 2009a] Fenton, A.W.; Hutchinson, M. The pH dependence of the allosteric response of human liver pyruvate kinase to fructose-1,6-bisphosphate, ATP, and alanine (2009), Arch. Biochem. Biophys., 484, 16-23.
[Vander Heiden 2010] Vander Heiden, M.G.; Christofk, H.R.; Schuman, E.; Subtelny, A.O.; Sharfi, H.; Harlow, E.E.; Xian, J.; Cantley, L.C. Identification of small molecule inhibitors of pyruvate kinase M2 (2010), Biochem. Pharmacol., 79, 1118-1124.
[Fenton 2009b] Fenton, A.W.; Tang, Q. An activating interaction between the unphosphorylated N-terminus of human liver pyruvate kinase and the main body of the protein is interrupted by phosphorylation (2009), Biochemistry, 48, 3816-3818.
[Aloysius 2009] Aloysius, M.M.; Zaitoun, A.M.; Bates, T.E.; Albasri, A.; Ilyas, M.; Rowlands, B.J.; Lobo, D.N. Complete absence of M2-pyruvate kinase expression in benign pancreatic ductal epithelium and pancreaticobiliary and duodenal neoplasia (2009), BMC Cancer, 9, 327.
[Kedar 2009] Kedar, P.; Hamada, T.; Warang, P.; Nadkarni, A.; Shimizu, K.; Fujji, H.; Ghosh, K.; Kanno, H.; Colah, R. Spectrum of novel mutations in the human PKLR gene in pyruvate kinase-deficient Indian patients with heterogeneous clinical phenotypes (2009), Clin. Genet., 75, 157-162.
[Koss 2008] Koss, K.; Maxton, D.; Jankowski, J. Faecal dimeric M2 pyruvate kinase in colorectal cancer and polyps correlates with tumour staging and surgical intervention (2008), Colorectal Dis., 10, 244-248.
[Johnson 2009] Johnson, M.W.; Maestranzi, S.; Duffy, A.M.; Dewar, D.H.; Ciclitira, P.J.; Sherwood, R.A.; Nicholls, J.R. Faecal M2-pyruvate kinase: a novel, noninvasive marker of ileal pouch inflammation (2009), Eur. J. Gastroenterol. Hepatol., 21, 544-550.
[Kim 2008] Kim, J.Y.; Kim, D.Y.; Ro, J.Y. Granule formation in NGF-cultured mast cells is associated with expressions of pyruvate kinase type M2 and annexin I proteins (2008), Int. Arch. Allergy Immunol., 146, 287-297.
[Wong 2008] Wong, T.S.; Liu, X.B.; Chung-Wai Ho, A.; Po-Wing Yuen, A.; Wai-Man Ng, R.; Ignace Wei, W. Identification of pyruvate kinase type M2 as potential oncoprotein in squamous cell carcinoma of tongue through microRNA profiling (2008), Int. J. Cancer, 123, 251-257.
[Akhtar 2009] Akhtar, K.; Gupta, V.; Koul, A.; Alam, N.; Bhat, R.; Bamezai, R.N. Differential behavior of missense mutations in the intersubunit contact domain of the human pyruvate kinase M2 isozyme (2009), J. Biol. Chem., 284, 11971-11981.
[Spoden 2009b] Spoden, G.A.; Morandell, D.; Ehehalt, D.; Fiedler, M.; Jansen-Duerr, P.; Hermann, M.; Zwerschke, W. The SUMO-E3 ligase PIAS3 targets pyruvate kinase M2 (2009), J. Cell. Biochem., 107, 293-302.
[Ervens 2008] Ervens, J.; Fuchs, H.; Niemann, V.T.; Hoffmeister, B. Pyruvate kinase isoenzyme M2 is not of diagnostic relevance as a marker for oral cancer (2008), J. Craniomaxillofac. Surg., 36, 89-94.
[Boxer 2009] Boxer, M.B.; Jiang, J.K.; Vander Heiden, M.G.; Shen, M.; Skoumbourdis, A.P.; Southall, N.; Veith, H.; Leister, W.; Austin, C.P.; Park, H.W.; Inglese, J.; Cantley, L.C.; Auld, D.S.; Thomas, C.J. Evaluation of substituted N,N’-diarylsulfonamides as activators of the tumor cell specific M2 isoform of pyruvate kinase (2009), J. Med. Chem., 53, 1048-1055.
[Martinez-Balibrea 2009] Martinez-Balibrea, E.; Plasencia, C.; Gines, A.; Martinez-Cardus, A.; Musulen, E.; Aguilera, R.; Manzano, J.L.; Neamati, N.; Abad, A. A proteomic approach links decreased pyruvate kinase M2 expression to oxaliplatin resistance in patients with colorectal cancer and in human cell lines (2009), Mol. Cancer Ther., 8, 771-778.
[Meza 2009] Meza, N.W.; Alonso-Ferrero, M.E.; Navarro, S.; Quintana-Bustamante, O.; Valeri, A.; Garcia-Gomez, M.; Bueren, J.A.; Bautista, J.M.; Segovia, J.C. Rescue of pyruvate kinase deficiency in mice by gene therapy using the human isoenzyme (2009), Mol. Ther., 17, 2000-2009.
[Christofk 2008a] Christofk, H.R.; Vander Heiden, M.G.; Wu, N.; Asara, J.M.; Cantley, L.C. Pyruvate kinase M2 is a phosphotyrosine-binding protein (2008), Nature, 452, 181-186.
[Christofk 2008b] Christofk, H.R.; Vander Heiden, M.G.; Harris, M.H.; Ramanathan, A.; Gerszten, R.E.; Wei, R.; Fleming, M.D.; Schreiber, S.L.; Cantley, L.C. The M2 splice isoform of pyruvate kinase is important for cancer metabolism and tumour growth (2008), Nature, 452, 230-233.
[Titapiwatanakun 2008] Titapiwatanakun, R.; Hoyer, J.D.; Crain, K.; Arndt, C.A. Relative red blood cell enzyme levels as a clue to the diagnosis of pyruvate kinase deficiency (2008), Pediatr. Blood Cancer, 51, 819-821.
[Ferguson 2008] Ferguson, E.C.; Rathmell, J.C. New roles for pyruvate kinase M2: working out the Warburg effect (2008), Trends Biochem. Sci., 33, 359-362.
[Alontaga 2011] Alontaga, A.Y.; Fenton, A.W. Effector analogues detect varied allosteric roles for conserved protein-effector interactions in pyruvate kinase isozymes (2011), Biochemistry, 50, 1934-1939.
[Holyoak 2013] Holyoak, T.; Zhang, B.; Deng, J.; Tang, Q.; Prasannan, C.B.; Fenton, A.W. Energetic coupling between an oxidizable cysteine and the phosphorylatable N-terminus of human liver pyruvate kinase (2013), Biochemistry, 52, 466-476.
[Diaz-Jullien 2011] Diaz-Jullien, C.; Moreira, D.; Sarandeses, C.S.; Covelo, G.; Barbeito, P.; Freire, M. The M2-type isoenzyme of pyruvate kinase phosphorylates prothymosin alpha in proliferating lymphocytes (2011), Biochim. Biophys. Acta, 1814, 355-365.
[Mazurek 2012] Mazurek, S. Pyruvate kinase M2: A key enzyme of the tumor metabolome and its medical relevance (2012), Biomed. Res., 23, 133-142.
[Walsh 2011] Walsh, M.J.; Brimacombe, K.R.; Veith, H.; Bougie, J.M.; Daniel, T.; Leister, W.; Cantley, L.C.; Israelsen, W.J.; Vander Heiden, M.G.; Shen, M.; Auld, D.S.; Thomas, C.J.; Boxer, M.B. 2-Oxo-N-aryl-1,2,3,4-tetrahydroquinoline-6-sulfonamides as activators of the tumor cell specific M2 isoform of pyruvate kinase (2011), Bioorg. Med. Chem. Lett., 21, 6322-6327.
[Yacovan 2012] Yacovan, A.; Ozeri, R.; Kehat, T.; Mirilashvili, S.; Sherman, D.; Aizikovich, A.; Shitrit, A.; Ben-Zeev, E.; Schutz, N.; Bohana-Kashtan, O.; Konson, A.; Behar, V.; Becker, O.M. 1-(sulfonyl)-5-(arylsulfonyl)indoline as activators of the tumor cell specific M2 isoform of pyruvate kinase (2012), Bioorg. Med. Chem. Lett., 22, 6460-6468.
[Chen 2012] Chen, J.; Jiang, Z.; Wang, B.; Wang, Y.; Hu, X. Vitamin K3 and K5 are inhibitors of tumor pyruvate kinase M2 (2012), Cancer Lett., 316, 204-210.
[Chaneton 2012] Chaneton, B.; Hillmann, P.; Zheng, L.; Martin, A.C.; Maddocks, O.D.; Chokkathukalam, A.; Coyle, J.E.; Jankevics, A.; Holding, F.P.; Vousden, K.H.; Frezza, C.; OReilly, M.; Gottlieb, E. Serine is a natural ligand and allosteric activator of pyruvate kinase M2 (2012), Nature, 491, 458-462.
[Ye 2012] Ye, J.; Mancuso, A.; Tong, X.; Ward, P.S.; Fan, J.; Rabinowitz, J.D.; Thompson, C.B. Pyruvate kinase M2 promotes de novo serine synthesis to sustain mTORC1 activity and cell proliferation (2012), Proc. Natl. Acad. Sci. USA, 109, 6904-6909.
[Gupta 2010] Gupta, V.; Bamezai, R.N. Human pyruvate kinase M2: a multifunctional protein (2010), Protein Sci., 19, 2031-2044.
[van Oirschot 2014] van Oirschot, B.A.; Francois, J.J.; van Solinge, W.W.; van Wesel, A.C.; Rijksen, G.; van Amstel, H.K.; van Wijk, R. Novel type of red blood cell pyruvate kinase hyperactivity predicts a remote regulatory locus involved in PKLR gene expression (2014), Am. J. Hematol., 89, 380-384.
[Adem 2016] Adem, S.; Aslan, A.; Ahmed, I.; Krohn, K.; Guler, C.; Comakl?, V.; Demirdag, R.; Kuzu, M. Inhibitory and Activating Effects of Some Flavonoid Derivatives on Human Pyruvate Kinase Isoenzyme M2 (2016), Arch. Pharm., 349, 132-136.
[Gao 2013] Gao, X.; Wang, H.; Yang, J.J.; Chen, J.; Jie, J.; Li, L.; Zhang, Y.; Liu, Z.R. Reciprocal regulation of protein kinase and pyruvate kinase activities of pyruvate kinase M2 by growth signals (2013), J. Biol. Chem., 288, 15971-15979.
[He 2016] He, C.L.; Bian, Y.Y.; Xue, Y.; Liu, Z.X.; Zhou, K.Q.; Yao, C.F.; Lin, Y.; Zou, H.F.; Luo, F.X.; Qu, Y.Y.; Zhao, J.Y.; Ye, M.L.; Zhao, S.M.; Xu, W. Pyruvate kinase M2 activates mTORC1 by phosphorylating AKT1S1 (2016), Sci. Rep., 6, 21524.
[Chen 2015] Chen, Y.L.; Song, J.J.; Chen, X.C.; Xu, W.; Zhi, Q.; Liu, Y.P.; Xu, H.Z.; Pan, J.S.; Ren, J.L.; Guleng, B. Mechanisms of pyruvate kinase M2 isoform inhibits cell motility in hepatocellular carcinoma cells (2015), World J. Gastroenterol., 21, 9093-9102.
[McFarlane 2019] McFarlane, J.S.; Ronnebaum, T.A.; Meneely, K.M.; Chilton, A.; Fenton, A.W.; Lamb, A.L. Changes in the allosteric site of human liver pyruvate kinase upon activator binding include the breakage of an intersubunit cation-Pi bond (2019), Acta Crystallogr. Sect. F, 75, 461-469 .
[Yan 2016] Yan, M.; Chakravarthy, S.; Tokuda, J.M.; Pollack, L.; Bowman, G.D.; Lee, Y.S. Succinyl-5-aminoimidazole-4-carboxamide-1-ribose 5-phosphate (SAICAR) activates pyruvate kinase isoform M2 (PKM2) in its dimeric form (2016), Biochemistry, 55, 4731-4736 .
[Murakami 2017] Murakami, K.; Yoshino, M. Zinc inhibition of pyruvate kinase of M-type isozyme (2017), Biometals, 30, 335-340 .
[Ning 2017] Ning, X.; Qi, H.; Li, R.; Li, Y.; Jin, Y.; McNutt, M.A.; Liu, J.; Yin, Y. Discovery of novel naphthoquinone derivatives as inhibitors of the tumor cell specific M2 isoform of pyruvate kinase (2017), Eur. J. Med. Chem., 138, 343-352 .
[Li 2018] Li, R.; Ning, X.; Zhou, S.; Lin, Z.; Wu, X.; Chen, H.; Bai, X.; Wang, X.; Ge, Z.; Li, R.; Yin, Y. Discovery and structure-activity relationship of novel 4-hydroxy-thiazolidine-2-thione derivatives as tumor cell specific pyruvate kinase M2 activators (2018), Eur. J. Med. Chem., 143, 48-65 .
[Gehrig 2017] Gehrig, S.; Macpherson, J.A.; Driscoll, P.C.; Symon, A.; Martin, S.R.; MacRae, J.I.; Kleinjung, J.; Fraternali, F.; Anastasiou, D. An engineered photoswitchable mammalian pyruvate kinase (2017), FEBS J., 284, 2955-2980 .
[Nandi 2020] Nandi, S.; Dey, M. Biochemical and structural insights into how amino acids regulate pyruvate kinase muscle isoform 2 (2020), J. Biol. Chem., 295, 5390-5403 .
[Ning 2018] Ning, X.; Qi, H.; Li, R.; Jin, Y.; McNutt, M.A.; Yin, Y. Synthesis and antitumor activity of novel 2,3-didithiocarbamate substituted naphthoquinones as inhibitors of pyruvate kinase M2 isoform (2018), J. Enzyme Inhib. Med. Chem., 33, 126-129 .
[Kumar 2020] Kumar, S.; Patel, A.K. Purification and characterization of prolyl hydroxylase 3/pyruvate kinase isoform 2 protein complex (2020), Mol. Biotechnol., 62, 111-118 .
[Matsuda 2016] Matsuda, S.; Adachi, J.; Ihara, M.; Tanuma, N.; Shima, H.; Kakizuka, A.; Ikura, M.; Ikura, T.; Matsuda, T. Nuclear pyruvate kinase M2 complex serves as a transcriptional coactivator of arylhydrocarbon receptor (2016), Nucleic Acids Res., 44, 636-647 .
[Verma 2019] Verma, K.; Patel, A. Pyruvate kinase M2 serves as blockade for nucleosome repositioning and abrogates Chd7 remodeling activity (2019), PLoS ONE, 14, e0211515 .